Drug group: Dimetotiazine
KEGG drug group DG00843

[Class]
* Anti-allergic agent
* DG01557  Histamine receptor antagonist
* DG01482  Histamine receptor H1 antagonist

[Members]
* D07854  Dimetotiazine (INN)
* D01902  Fonazine mesylate (USAN); Dimetotiazine mesilate (JAN)  <JP>

[Comment]
* ATC code: N02CX05
